hsa-miR-381-5p
Organism: Homo sapiens
Identifier: MIMAT0022862

Regulation collected from pathway and interaction resources:
- HNF4A (Hepatocyte nuclear factor 4-alpha) induces transcription of hsa-miR-381-5p [TransmiR; PMID 23775631]
- TP53 (Cellular tumor antigen p53) induces transcription of hsa-miR-381-5p [TransmiR; PMID 26320179]